FZ-LRP5/6 (Frizzled-LRP5/6 WNT receptor)
Signalling relations curated in SPIKE. Organism: Homo sapiens.
The Wnt receptor complex that activates the canonical
pathway contains two components: a member of the frizzled
(Fz) family (there are 10 of these seven-transmembrane-span
proteins in humans) and either one of two single-span
transmembrane proteins, low-density-lipoprotein-receptorrelated
proteins [LRP-5 and LRP-6 (

Complex with members: Frizzled, LRP5/6
Upstream: WNT activates (+) FZ-LRP5/6 by physical interaction, acting on LRP5/6 [Schweizer 2003, PMID 12729465] [Kikuchi 2007, PMID 17188462]
Interacts with: CDH1 [PMID 20940130]